Curated chemical-gene interactions, Comparative Toxicogenomics Database
Organism: Homo sapiens

The compound results in decreased expression of protein:
- BIRC3, CCND1, CCND2, XIAP (PMID 16546985)

The compound results in decreased phosphorylation of protein:
- NFKBIA (PMID 16546985)

The compound results in increased expression of protein:
- NFKBIA (PMID 16546985)

Compound: (2E,4E,6E,10E)-3,7,11,15-tetramethyl-2,4,6,10,14-hexadecapentaenoic acid (MeSH C487689)
